ZNF263 (Homo sapiens): relations recorded in Comparative Toxicogenomics Database
This database curates links between chemicals and genes. Its gene-to-gene pairs are inferred by rule, often only because both genes are linked to the same chemical, so the cited papers may not show a direct effect.

ZNF263 has its expression controlled by INS [PMID 28628672].
ZNF263 is affected by 3-isobutyl-1-methyl-7H-xanthine [PMID 28628672]; 5-fluorouracil [PMID 34151400]; CGP 52608 [PMID 28238834]; Delta(9)-tetrahydrocannabinol [PMID 29691375]; FR900359 [PMID 37730182]; Resveratrol [PMID 23557933]; Silver [PMID 26014281]; Zinc deficiency [PMID 18593933]; aflatoxin B1 [PMID 22100608, 30157460]; all-trans-retinoic acid [PMID 15498508]; aristolochic acid A [PMID 33212167]; bisphenol F [PMID 28628672]; cadmium atom [PMID 35301059]; cyclosporin A [PMID 20106945]; dexamethasone [PMID 28628672]; diazinon [PMID 22964155]; geraniol [PMID 27683099]; indometacin [PMID 28628672]; lead(0) [PMID 28903495]; tamibarotene [PMID 15498508]; valproic acid [PMID 37505509].
ZNF263 is in a complex with RORA.